Turanose (cpd20885) in ModelSEED biochemistry

formula C12H22O11, charge 0, mass 342.0; SMILES O=C(CO)[C@@H](O[C@H]1O[C@H](CO)[C@@H](O)[C@H](O)[C@H]1O)[C@H](O)[C@H](O)CO; InChIKey RULSWEULPANCDV-PIXUTMIVSA-N

Synonyms: 3-O-alpha-D-Glucopyranosyl-D-fructose; 3-O-alpha-D-glucopyranosyl-D-fructose; D-(+)-Turanose; D-(+)-turanose; D-Turanose; D-turanose; alpha-D-glucopyranose-(1->3)-beta-D-fructopyranose; alpha-D-glucopyranose-(1->3)-beta-D-fructose

KEGG C19636, G03588; MetaCyc CPD-13399

Formed in:
- H2O [inside] + ATP [inside] + Turanose [outside] => ADP [inside] + Phosphate [inside] + H+ [inside] + Turanose [inside] (rxn18523, EC 3.6.3.18)